Pathway figure: NFKB and STAT3 signaling pathway
Paper: The Role of the Transcriptional Regulation of Stromal Cells in Chronic Inflammation. Alvaro Valin, et al. Biomolecules. 2015 Dec;5(4):2723-2757. PMC4693255, Figure 3
Possible Homo sapiens genes, matched automatically to the figure's text: NFKB2, JAK3, IKBKB, RELB, CISH, IL6, JAK1, TYK2, IKBKG, JAK2, RELA, CHUK, NFKB1, STAT3, TNF, NFKBIA, REL

Caption: The NF-κB and STAT3 signaling pathway. (A) TNF-α is one of the most potent activators of NF-κB. TNF-α binds to the TNF-α receptor and activates the IKK kinase complex, which consists of three subunits: IKKα, β and Nemo (IKKγ). IKK phosphorylates (red circles) the inhibitory protein IκBα and targets this protein for Ub mediated degradation. The liberated NF-κB dimer translocates into the nucleus, undergoes additional post-translational modifications such as phosphorylation (red circle) and/or acetylation (yellow circle), and binds to κB elements in the promoters of target genes to regulate their expression; (B) Factors such as IL-6 signals through the JAK/STAT3 pathway. The IL6 receptor (gp130) activates intracellular JAK kinases, predominantly JAK2, which phosphorylate STAT3. Once phosphorylated, STAT3 molecules dimerize, translocate to the nucleus and bind to STAT response elements in the promoters of target genes. STAT3 signaling is tightly regulated by several inhibitory molecules, including suppressor of cytokine signaling (SOCS) proteins.
